esculetin + S-adenosyl-L-methionine = isoscopoletin + S-adenosyl-L-homocysteine + H(+)
Rhea reaction RHEA:68944

Participants:
- esculetin: CHEBI:490095; formula C9H6O4, charge 0; SMILES O=c1ccc2cc(O)c(O)cc2o1
- S-adenosyl-L-methionine [S-adenosyl-L-methionine zwitterion]: CHEBI:59789; formula C15H23N6O5S, charge 1; SMILES C[S+](CC[C@H]([NH3+])C(=O)[O-])C[C@H]1O[C@@H](n2cnc3c(N)ncnc32)[C@H](O)[C@@H]1O
- isoscopoletin: CHEBI:81484; formula C10H8O4, charge 0; SMILES COc1cc2oc(=O)ccc2cc1O
- S-adenosyl-L-homocysteine [S-adenosyl-L-homocysteine zwitterion]: CHEBI:57856; formula C14H20N6O5S, charge 0; SMILES Nc1ncnc2c1ncn2[C@@H]1O[C@H](CSCC[C@H]([NH3+])C(=O)[O-])[C@@H](O)[C@H]1O
- H(+) [hydron]: CHEBI:15378; formula H, charge 1; SMILES [H+]
Reaction SMILES (left to right): O=C1C=CC2=C(/C=C(O)\C(O)=C/2)O1.C[S+](CC[C@H]([NH3+])C(=O)[O-])C[C@H]1O[C@@H](N2C=NC3=C2N=CN=C3N)[C@H](O)[C@@H]1O>>COC1=C(O)C=C2C=CC(=O)OC2=C1.NC1=NC=NC2=C1N=CN2[C@@H]1O[C@H](CSCC[C@H]([NH3+])C(=O)[O-])[C@@H](O)[C@H]1O.[H+]
Status: approved, chemically balanced.
Cross-references: MetaCyc RXN-13474

Enzymes curated in Swiss-Prot (1 proteins, 1 organisms):
- Kitagawia praeruptora (Peucedanum praeruptorum): COMT-S, Esculetin O-methyltransferase (A0A4P8DY91; physiological direction left-to-right; experimental; PMID:30934718)

Literature: PMID:30934718, PMID:16717435
